PLCD4, phospholipase C, delta 4 (Homo sapiens)
==============================================

Lipid-related gene in the LIPID MAPS Proteome Database (LMP006640). Gene ID 84812. UniProt Q9BRC7.

Synonyms: -
Alternate names: 1-phosphatidylinositol 4,5-bisphosphate phosphodiesterase delta-4; PLC delta4; phosphoinositide phospholipase C-delta-4; 1-phosphatidylinositol-4,5-bisphosphate phosphodiesterase delta-4
Map Location: 2q35
EC Number: 3.1.4.11
Summary: This gene encodes a member of the delta class of phospholipase C enzymes. Phospholipase C enzymes play a critical role in many cellular processes by hydrolyzing phosphatidylinositol 4,5-bisphosphate into two intracellular second messengers, inositol 1,4,5-trisphosphate and diacylglycerol. Expression of this gene may be a marker for cancer. [provided by RefSeq, Jan 2011]
Catalytic Activity: 1-phosphatidyl-1D-myo-inositol 4,5- bisphosphate + H(2)O = 1D-myo-inositol 1,4,5-trisphosphate + diacylglycerol.
Cofactor: Name=Ca(2+); Xref=ChEBI
Function: Hydrolyzes the phosphatidylinositol 4,5-bisphosphate (PIP2) to generate 2 second messenger molecules diacylglycerol (DAG) and inositol 1,4,5-trisphosphate (IP3). DAG mediates the activation of protein kinase C (PKC), while IP3 releases Ca(2+) from intracellular stores. Required for acrosome reaction in sperm during fertilization, probably by acting as an important enzyme for intracellular Ca(2+) mobilization in the zona pellucida- induced acrosome reaction. May play a role in cell growth. Modulates the liver regeneration in cooperation with nuclear PKC. Overexpression up-regulates the Erk signaling pathway and proliferation.
Similarity: Contains 1 C2 domain. {ECO
Similarity: Contains 1 PH domain. {ECO
Similarity: Contains 1 PI-PLC X-box domain. {ECO
Similarity: Contains 1 PI-PLC Y-box domain. {ECO
Similarity: Contains 3 EF-hand domains. {ECO
Subcellular Location: Membrane ; Peripheral membrane protein {ECO
Subunit: Interacts with GRIP1.
Tissue Specificity: Highly expressed in skeletal muscle and kidney tissues, and at moderate level in intestinal tissue. Expressed in corneal epithelial cells. {ECO
KEGG pathways: Calcium signaling pathway; Thyroid hormone signaling pathway
BioCyc pathways: D-myo-inositol (1,4,5)-trisphosphate biosynthesis; D-myo-inositol-5-phosphate metabolism
GO function: calcium ion binding (IEA); phosphatidylinositol phospholipase C activity (IEA); signal transducer activity (IEA)
GO process: acrosome reaction (IEA); intracellular signal transduction (IEA); lipid catabolic process (IEA); phosphatidylinositol metabolic process (IEA)
GO component: endoplasmic reticulum (IEA); membrane (IEA); nucleus (IEA)
Domains: 1-phosphatidylinositol 4,5-bisphosphate phosphodiesterase delta-4; C2 domain; EF-Hand 1, calcium-binding site; EF-hand domain; EF-hand domain pair; PLC-like phosphodiesterase, TIM beta/alpha-barrel domain; Phosphoinositide phospholipase C family; Phospholipase C, phosphatidylinositol-specific , X domain; Phospholipase C, phosphatidylinositol-specific, Y domain; Phospholipase C, phosphoinositol-specific, EF-hand-like; Pleckstrin homology domain; Pleckstrin homology-like domain